Reaction: H+ + NADPH + Heptanal <-> NADP+ + Heptanol (SABIO-RK)

Cryptococcus flavus: aldehyde reductase (EC 1.1.1.21).
  Heptanal + H+ + NADPH => NADP+ + Heptanol; rate law Michaelis-Menten; recombinant; pH 7, 25 °C; Km(Heptanal) 0.00061 M, kcat/Km(Heptanal) 2.4e+04 M^-1 s^-1, kcat 14.8 s^-1, concentration(NADPH) 0.00022 M
Saccharomyces cerevisiae: alcohol dehydrogenase (NADP+) (EC 1.1.1.2). Source: Purification and characterization of a novel NADP-dependent branched-chain alcohol dehydrogenase from Saccharomyces cerevisiae (PMID 9327572).
  Heptanal + H+ + NADPH => Heptanol + NADP+; rate law Substrate inhibition; pH 6.7, 30 °C; concentration(NADPH) 0.00015 M, Km(Heptanal) 0.00027 M, Ki(Heptanal) 0.00088 M, kcat 72.9 s^-1, kcat/Km(Heptanal) 2.7e+05 M^-1 s^-1